Curated chemical-gene interactions, Comparative Toxicogenomics Database
Organism: Mus musculus

Interactions in context:
- BCHE protein results in increased hydrolysis of the compound (PMID 4631366)

Compound: propionylcholine (MeSH C009062)
